Organism: Populus trichocarpa (Western balsam poplar) (Populus balsamifera subsp. trichocarpa)

Sub-pathway: L-ornithine and N-acetyl-L-glutamate from L-glutamate and N(2)-acetyl-L-ornithine (cyclic)
Step 1 of 1: Arginine biosynthesis bifunctional protein ArgJ, chloroplastic, gene POPTRDRAFT_746969, UniProt B9NAN0, EC 2.3.1.35, 2.3.1.1
  N(2)-acetyl-L-ornithine + L-glutamate = N-acetyl-L-glutamate + L-ornithine [RHEA:15349]
  L-glutamate + acetyl-CoA = N-acetyl-L-glutamate + CoA + H(+) [RHEA:24292]
  Location: Plastid, chloroplast
  Function: Catalyzes two activities which are involved in the cyclic version of arginine biosynthesis: the synthesis of acetylglutamate from glutamate and acetyl-CoA, and of ornithine by transacetylation between acetylornithine and glutamate.
  Evidence for the pathway: by sequence model

Sub-pathway: N(2)-acetyl-L-ornithine from L-glutamate
Step 1 of 4: Arginine biosynthesis bifunctional protein ArgJ, chloroplastic, gene POPTRDRAFT_746969, UniProt B9NAN0, EC 2.3.1.35, 2.3.1.1
  N(2)-acetyl-L-ornithine + L-glutamate = N-acetyl-L-glutamate + L-ornithine [RHEA:15349]
  L-glutamate + acetyl-CoA = N-acetyl-L-glutamate + CoA + H(+) [RHEA:24292]
  Location: Plastid, chloroplast
  Evidence for the pathway: by sequence model

Pathway: L-arginine biosynthesis (amino-acid biosynthesis) in Populus trichocarpa (Western balsam poplar) (Populus balsamifera subsp. trichocarpa).
